System design for BRCA-Pathway
BRCA-Pathway: a structural integration and visualization system of TCGA breast cancer data on KEGG pathways. Inyoung Kim, et al. BMC Bioinformatics. 2018;19(Suppl 1):42. PMC5836821, F1

System design for BRCA-Pathway. BRCA-Pathway system structure overview. The left part is client side, and the right part is BRCA-Pathway server side. BRCA-Pathway server builds the database which contains structured TCGA multi-omics data and KEGG pathway data. Database is abstracted by virtual view which simplifies table join functions. REST API could get the data set when it throws query to database. These data set will be provided by Django framework so that the clients can access the data set by web browser or terminal. BRCA-Pathway web front-end receives the data set and visualizes for clients

Text mining of the figure suggests these Homo sapiens genes: REST, SERPINF2, SNRPN
